Glyoxylate cycle in Neurospora crassa (strain ATCC 24698 / 74-OR23-1A / CBS 708.71 / DSM 1257 / FGSC 987)

Class: Carbohydrate metabolism

Sub-pathway: (S)-malate from isocitrate
Step 1 of 2: Isocitrate lyase, gene acu-3, UniProt P28299, EC 4.1.3.1, 4.1.3.30
  D-threo-isocitrate = glyoxylate + succinate [RHEA:13245]
  (2S,3R)-3-hydroxybutane-1,2,3-tricarboxylate = pyruvate + succinate [RHEA:16809]
  Cofactors: Mg(2+)
  Location: Glyoxysome
  Function: Catalyzes the formation of succinate and glyoxylate from isocitrate, a key step of the glyoxylate cycle, which operates as an anaplerotic route for replenishing the tricarboxylic acid cycle. Required for growth on ethanol or acetate, but dispensable when fermentable carbon sources are available. Also acts on 2-methylisocitrate.
Step 2 of 2: Malate synthase, glyoxysomal, gene acu-9, UniProt P28345, EC 2.3.3.9
  glyoxylate + acetyl-CoA + H2O = (S)-malate + CoA + H(+) [RHEA:18181]
  Cofactors: Mg(2+)
  Location: Glyoxysome
